OR2S2 (olfactory receptor, family 2, subfamily S, member 2)
Signalling relations curated in SPIKE. Organism: Homo sapiens.

- Member of: Olfactory receptors-F2 (family)